Reaction: PMF [side 1] + acetate [side 2] = PMF [side 2] + acetate [side 1]
Mass and charge balanced. Transport between compartments.
Compounds:
- PMF (MNXM01; mnx:PMF), H, charge 1, SMILES [H+]
- acetate (MNXM26; chebi:30089), C2H3O2, charge -1, SMILES CC(=O)[O-]

The same reaction in each source database:
- BiGG: Acetate [cytosol] + H+ [extracellular] = H+ [cytosol] + Acetate [extracellular]

Names: Acetate reversible transport via proton symport

Source identifiers: BiGG ACt2r_1
MetaNetX MNXR154414
